Caption: Inflammatory Pathway in HIDS. Mevalonate kinase catalyzes the phosphorylation of mevalonic acid a key enzyme of the mevalonate pathway I, involved in cholesterol metabolism. Treg cell function is dependent on mevalonate pathway-orchestrated lipid oxidation. Defective cholesterol metabolism has also been shown to induce human B cell regulatory program by metabolic priming. As such, B cells of patients who are deficient in MVK are functionally impaired and have a reduced capacity to produce IL-10 upon stimulation. Impaired production of IL-10 results in the unabated induction of CD4 T cells by Th1. IL-10 also suppresses inflammation through paracrine and autocrine mechanisms, controlling the differentiation of B-cells into IgM or IgG secreting plasmablasts. Unstimulated peripheral blood mononuclear cells from HIDS patients produce increased amounts of pro-inflammatory mediators including cytokines, such as IL-1, IL-6 and TNF-α.
Paper: Case Report: Comorbid Hyper-IgD Syndrome and Hidradenitis Suppurativa – A New Syndromic Form of HS? A Report of Two Cases. Philippe Guillem, et al. Front Immunol. 2022;13:883811. PMC9204359, F2
Pathway figure: Case Report: Comorbid Hyper-IgD Syndrome and Hidradenitis Suppurativa – A New Syndromic Form of HS? A Report of Two Cases
